Pathway figure: Injury site-specific targeting of complement inhibitors for treating stroke
Paper: Injury site-specific targeting of complement inhibitors for treating stroke. Ali Alawieh, et al. Immunol Rev. ;274(1):270-280. PMC5098802, Figure 2
Candidate Homo sapiens genes, from OCR of the figure and alias matching: PLG, C5, C3, CRP, CR1, CAD

Caption: Following stroke or cerebral ischemia-reperfusion injury, complement can be activated by the direct binding of C1q and MBL to stressed cells, or via natural antibodies that recognize danger-associated molecular patterns (DAMPs). Reperfusion and activation of serum proteases like thrombin and plasmin can also provide an extrinsic mechanism to activate complement after stroke. Following initial activation, complement activity is amplified by the alternative pathway leading to deposition of opsonins, MAC and release of anaphylatoxins, all of which are involved in injury and recovery after stroke. Signaling through C3aR and C5aR1 has been implicated in promoting expression of adhesion molecules on endothelial surfaces, and to directly stimulate activation and migration of neutrophils and monocytes/microglia. Complement anaphylatoxins have also been shown to play a role in promoting neuronal stem cell proliferation and migration after stroke. C3d and other complement opsonins can also serve as targets and activators for phagocytic cells, but can also contribute to exacerbated loss of function after stroke by promoting synaptic and neuronal uptake by microglia and other phagocytic cells. Through a similar mechanism, complement opsonins can also beneficially assist with the clearance of apoptotic and dead cells, the resolution of inflammation, and synaptic remodeling after stroke. Finally, although several studies have shown MAC deposition in the brain after stroke, the role of MAC in post-stroke injury and recovery is still not well understood.
